Candidate Homo sapiens genes, from OCR of the figure and alias matching: PRL, JUN, FOS
Candidate Mus musculus genes, from OCR of the figure and alias matching: Prl, Jun, Fos

Caption: The PKC pathway for prolactin regulation of the metabolic genes for citrate-producing prostate cells. R, PRL receptor; G-PR, G-protein coupled receptor; PLC, phospholipase C; PIP, phosphatidylinositol phosphate; PIP3, Inositol triphosphate; DAG, diacylglycerol; PKC, phosphokinase C; JNK1, c-Jun Nterminal kinase; AP1, Activator Protein 1 Transcription factor; TRE, TPA response element.
Paper: Testosterone, prolactin, and oncogenic regulation of the prostate gland. A new concept: Testosterone-independent malignancy is the development of prolactin-dependent malignancy!. Leslie C. Costello, et al. Oncol Rev. 2018 Jul 4;12(2):356. PMC6065049, F6
Pathway figure: PKC pathway for prolactin regulation of the metabolic genes for citrate-producing prostate cells
